Organism: Homo sapiens

Regulation collected from pathway and interaction resources:
1. SPI1 (Transcription factor PU.1) activates [this gene product] [SPIKE; PMID 15676205]
2. Signalling regulators without a cited paper, each activates [this gene product]: AREG, CCL3, CD40LG, CSF3, EDN1, EGFR, ELF1, ETS2, FOS, FPR1, GMFB, IL1A, IL1B, IL2, IL4, JUN, JUNB, NFATC1, NFATC2, NFATC3, PRKACA, PRKACB, PRKACG, PTPN11, TNF [Wang]; IL3 [Cui2007, Wang]
3. Signalling regulators without a cited paper, each inhibits [this gene product]: CCL11, CREBBP, EP300, FKBP1A, FN1, HDAC2, HOXA9, ICAM3, IL10, JAK3, NFKB1, NR3C1, PTGS2, RELA, RPSA [Wang]
4. NFKB1 complex induces transcription of [this gene product] [CytReg, DoRothEA-A, ExTRI, NTNU.Curated, TFactS, TRRUST; PMID 10608823, 11418664, 12591900, 12760745, 14527927, 14741709, 15056380, 18056447, 18230685, 18285351, 1911548, 21071440, 2406568, 24899500, 7478534, 7504230, 7636192, 8135780, 8152309, 8494821, 8662666, 8896414, 8934574, 9185524, 9190901]
5. NFKB1+NFKB2 complex induces transcription of [this gene product] [CytReg, DoRothEA-A, ExTRI, NTNU.Curated, TFactS, TRRUST; PMID 10608823, 11418664, 12591900, 12760745, 14527927, 14741709, 15056380, 18056447, 18230685, 18285351, 1911548, 21071440, 2406568, 24899500, 7478534, 7504230, 7636192, 8135780, 8152309, 8494821, 8662666, 8896414, 8934574, 9185524, 9190901]
6. NFKB1+REL complex induces transcription of [this gene product] [CytReg, DoRothEA-A, ExTRI, NTNU.Curated, TFactS, TRRUST; PMID 10608823, 11418664, 12591900, 12760745, 14527927, 14741709, 15056380, 18056447, 18230685, 18285351, 1911548, 21071440, 2406568, 24899500, 7478534, 7504230, 7636192, 8135780, 8152309, 8494821, 8662666, 8896414, 8934574, 9185524, 9190901]
7. NFKB1+RELA complex induces transcription of [this gene product] [CytReg, DoRothEA-A, ExTRI, NTNU.Curated, TFactS, TRRUST; PMID 10608823, 11418664, 12591900, 12760745, 14527927, 14741709, 15056380, 18056447, 18230685, 18285351, 1911548, 21071440, 2406568, 24899500, 7478534, 7504230, 7636192, 8135780, 8152309, 8494821, 8662666, 8896414, 8934574, 9185524, 9190901]
8. NFKB1+RELB complex induces transcription of [this gene product] [CytReg, DoRothEA-A, ExTRI, NTNU.Curated, TFactS, TRRUST; PMID 10608823, 11418664, 12591900, 12760745, 14527927, 14741709, 15056380, 18056447, 18230685, 18285351, 1911548, 21071440, 2406568, 24899500, 7478534, 7504230, 7636192, 8135780, 8152309, 8494821, 8662666, 8896414, 8934574, 9185524, 9190901]
9. NFKB2 complex induces transcription of [this gene product] [CytReg, DoRothEA-A, ExTRI, NTNU.Curated, TFactS, TRRUST; PMID 10608823, 11418664, 12591900, 12760745, 14527927, 14741709, 15056380, 18056447, 18230685, 18285351, 1911548, 21071440, 2406568, 24899500, 7478534, 7504230, 7636192, 8135780, 8152309, 8494821, 8662666, 8896414, 8934574, 9185524, 9190901]
10. NFKB2+REL complex induces transcription of [this gene product] [CytReg, DoRothEA-A, ExTRI, NTNU.Curated, TFactS, TRRUST; PMID 10608823, 11418664, 12591900, 12760745, 14527927, 14741709, 15056380, 18056447, 18230685, 18285351, 1911548, 21071440, 2406568, 24899500, 7478534, 7504230, 7636192, 8135780, 8152309, 8494821, 8662666, 8896414, 8934574, 9185524, 9190901]
11. NFKB2+RELA complex induces transcription of [this gene product] [CytReg, DoRothEA-A, ExTRI, NTNU.Curated, TFactS, TRRUST; PMID 10608823, 11418664, 12591900, 12760745, 14527927, 14741709, 15056380, 18056447, 18230685, 18285351, 1911548, 21071440, 2406568, 24899500, 7478534, 7504230, 7636192, 8135780, 8152309, 8494821, 8662666, 8896414, 8934574, 9185524, 9190901]
12. NFKB2+RELB complex induces transcription of [this gene product] [CytReg, DoRothEA-A, ExTRI, NTNU.Curated, TFactS, TRRUST; PMID 10608823, 11418664, 12591900, 12760745, 14527927, 14741709, 15056380, 18056447, 18230685, 18285351, 1911548, 21071440, 2406568, 24899500, 7478534, 7504230, 7636192, 8135780, 8152309, 8494821, 8662666, 8896414, 8934574, 9185524, 9190901]
13. REL complex induces transcription of [this gene product] [CytReg, DoRothEA-A, ExTRI, NTNU.Curated, TFactS, TRRUST; PMID 10608823, 11418664, 12591900, 12760745, 14527927, 14741709, 15056380, 18056447, 18230685, 18285351, 1911548, 21071440, 2406568, 24899500, 7478534, 7504230, 7636192, 8135780, 8152309, 8494821, 8662666, 8896414, 8934574, 9185524, 9190901]
14. RELA complex induces transcription of [this gene product] [CytReg, DoRothEA-A, ExTRI, NTNU.Curated, TFactS, TRRUST; PMID 10608823, 11418664, 12591900, 12760745, 14527927, 14741709, 15056380, 18056447, 18230685, 18285351, 1911548, 21071440, 2406568, 24899500, 7478534, 7504230, 7636192, 8135780, 8152309, 8494821, 8662666, 8896414, 8934574, 9185524, 9190901]
15. RELA+RELB complex induces transcription of [this gene product] [CytReg, DoRothEA-A, ExTRI, NTNU.Curated, TFactS, TRRUST; PMID 10608823, 11418664, 12591900, 12760745, 14527927, 14741709, 15056380, 18056447, 18230685, 18285351, 1911548, 21071440, 2406568, 24899500, 7478534, 7504230, 7636192, 8135780, 8152309, 8494821, 8662666, 8896414, 8934574, 9185524, 9190901]
16. RELB complex induces transcription of [this gene product] [CytReg, DoRothEA-A, ExTRI, NTNU.Curated, TFactS, TRRUST; PMID 10608823, 11418664, 12591900, 12760745, 14527927, 14741709, 15056380, 18056447, 18230685, 18285351, 1911548, 21071440, 2406568, 24899500, 7478534, 7504230, 7636192, 8135780, 8152309, 8494821, 8662666, 8896414, 8934574, 9185524, 9190901]
17. REL+RELA complex induces transcription of [this gene product] [CytReg, DoRothEA-A, ExTRI, NTNU.Curated, TFactS, TRRUST; PMID 10608823, 11418664, 12591900, 12760745, 14527927, 14741709, 15056380, 18056447, 18230685, 18285351, 1911548, 21071440, 2406568, 24899500, 7478534, 7504230, 7636192, 8135780, 8152309, 8494821, 8662666, 8896414, 8934574, 9185524, 9190901]
18. REL+RELB complex induces transcription of [this gene product] [CytReg, DoRothEA-A, ExTRI, NTNU.Curated, TFactS, TRRUST; PMID 10608823, 11418664, 12591900, 12760745, 14527927, 14741709, 15056380, 18056447, 18230685, 18285351, 1911548, 21071440, 2406568, 24899500, 7478534, 7504230, 7636192, 8135780, 8152309, 8494821, 8662666, 8896414, 8934574, 9185524, 9190901]
19. FOSB+JUN complex induces transcription of [this gene product] [CytReg, DoRothEA-A, ExTRI, GEREDB, NTNU.Curated, TFactS, TRRUST; PMID 11509589, 12432566, 12760745, 15826950, 15840658, 1900839, 19890352, 7478534, 8135780, 8289796, 8524292, 8896414, 9190901, 9862439, 9881666]
20. FOSB+JUNB complex induces transcription of [this gene product] [CytReg, DoRothEA-A, ExTRI, GEREDB, NTNU.Curated, TFactS, TRRUST; PMID 11509589, 12432566, 12760745, 15826950, 15840658, 1900839, 19890352, 7478534, 8135780, 8289796, 8524292, 8896414, 9190901, 9862439, 9881666]
21. FOSB+JUND complex induces transcription of [this gene product] [CytReg, DoRothEA-A, ExTRI, GEREDB, NTNU.Curated, TFactS, TRRUST; PMID 11509589, 12432566, 12760745, 15826950, 15840658, 1900839, 19890352, 7478534, 8135780, 8289796, 8524292, 8896414, 9190901, 9862439, 9881666]
22. FOSL1+JUN complex induces transcription of [this gene product] [CytReg, DoRothEA-A, ExTRI, GEREDB, NTNU.Curated, TFactS, TRRUST; PMID 11509589, 12432566, 12760745, 15826950, 15840658, 1900839, 19890352, 7478534, 8135780, 8289796, 8524292, 8896414, 9190901, 9862439, 9881666]
23. FOSL1+JUNB complex induces transcription of [this gene product] [CytReg, DoRothEA-A, ExTRI, GEREDB, NTNU.Curated, TFactS, TRRUST; PMID 11509589, 12432566, 12760745, 15826950, 15840658, 1900839, 19890352, 7478534, 8135780, 8289796, 8524292, 8896414, 9190901, 9862439, 9881666]
24. FOSL1+JUND complex induces transcription of [this gene product] [CytReg, DoRothEA-A, ExTRI, GEREDB, NTNU.Curated, TFactS, TRRUST; PMID 11509589, 12432566, 12760745, 15826950, 15840658, 1900839, 19890352, 7478534, 8135780, 8289796, 8524292, 8896414, 9190901, 9862439, 9881666]
25. FOSL2+JUN complex induces transcription of [this gene product] [CytReg, DoRothEA-A, ExTRI, GEREDB, NTNU.Curated, TFactS, TRRUST; PMID 11509589, 12432566, 12760745, 15826950, 15840658, 1900839, 19890352, 7478534, 8135780, 8289796, 8524292, 8896414, 9190901, 9862439, 9881666]
26. FOSL2+JUNB complex induces transcription of [this gene product] [CytReg, DoRothEA-A, ExTRI, GEREDB, NTNU.Curated, TFactS, TRRUST; PMID 11509589, 12432566, 12760745, 15826950, 15840658, 1900839, 19890352, 7478534, 8135780, 8289796, 8524292, 8896414, 9190901, 9862439, 9881666]
27. FOSL2+JUND complex induces transcription of [this gene product] [CytReg, DoRothEA-A, ExTRI, GEREDB, NTNU.Curated, TFactS, TRRUST; PMID 11509589, 12432566, 12760745, 15826950, 15840658, 1900839, 19890352, 7478534, 8135780, 8289796, 8524292, 8896414, 9190901, 9862439, 9881666]
28. FOS+JUN complex induces transcription of [this gene product] [CytReg, DoRothEA-A, ExTRI, GEREDB, NTNU.Curated, TFactS, TRRUST; PMID 11509589, 12432566, 12760745, 15826950, 15840658, 1900839, 19890352, 7478534, 8135780, 8289796, 8524292, 8896414, 9190901, 9862439, 9881666]
29. FOS+JUNB complex induces transcription of [this gene product] [CytReg, DoRothEA-A, ExTRI, GEREDB, NTNU.Curated, TFactS, TRRUST; PMID 11509589, 12432566, 12760745, 15826950, 15840658, 1900839, 19890352, 7478534, 8135780, 8289796, 8524292, 8896414, 9190901, 9862439, 9881666]
30. FOS+JUND complex induces transcription of [this gene product] [CytReg, DoRothEA-A, ExTRI, GEREDB, NTNU.Curated, TFactS, TRRUST; PMID 11509589, 12432566, 12760745, 15826950, 15840658, 1900839, 19890352, 7478534, 8135780, 8289796, 8524292, 8896414, 9190901, 9862439, 9881666]
31. JUN complex induces transcription of [this gene product] [CytReg, DoRothEA-A, ExTRI, GEREDB, NTNU.Curated, TFactS, TRRUST; PMID 11509589, 12432566, 12760745, 15826950, 15840658, 1900839, 19890352, 7478534, 8135780, 8289796, 8524292, 8896414, 9190901, 9862439, 9881666]
32. JUNB complex induces transcription of [this gene product] [CytReg, DoRothEA-A, ExTRI, GEREDB, NTNU.Curated, TFactS, TRRUST; PMID 11509589, 12432566, 12760745, 15826950, 15840658, 1900839, 19890352, 7478534, 8135780, 8289796, 8524292, 8896414, 9190901, 9862439, 9881666]
33. JUNB+JUND complex induces transcription of [this gene product] [CytReg, DoRothEA-A, ExTRI, GEREDB, NTNU.Curated, TFactS, TRRUST; PMID 11509589, 12432566, 12760745, 15826950, 15840658, 1900839, 19890352, 7478534, 8135780, 8289796, 8524292, 8896414, 9190901, 9862439, 9881666]
34. JUND complex induces transcription of [this gene product] [CytReg, DoRothEA-A, ExTRI, GEREDB, NTNU.Curated, TFactS, TRRUST; PMID 11509589, 12432566, 12760745, 15826950, 15840658, 1900839, 19890352, 7478534, 8135780, 8289796, 8524292, 8896414, 9190901, 9862439, 9881666]
35. JUN+JUNB complex induces transcription of [this gene product] [CytReg, DoRothEA-A, ExTRI, GEREDB, NTNU.Curated, TFactS, TRRUST; PMID 11509589, 12432566, 12760745, 15826950, 15840658, 1900839, 19890352, 7478534, 8135780, 8289796, 8524292, 8896414, 9190901, 9862439, 9881666]
36. JUN+JUND complex induces transcription of [this gene product] [CytReg, DoRothEA-A, ExTRI, GEREDB, NTNU.Curated, TFactS, TRRUST; PMID 11509589, 12432566, 12760745, 15826950, 15840658, 1900839, 19890352, 7478534, 8135780, 8289796, 8524292, 8896414, 9190901, 9862439, 9881666]
37. RELA (Transcription factor p65) induces transcription of [this gene product] [CytReg, ExTRI, KEGG, RegNetwork, TFactS, TRED, TRRD, TRRUST, DoRothEA confidence A; PMID 10608823, 11395507, 11418664, 14741709, 18056447, 18230685, 18285351, 21071440, 7636192, 8135780, 8934574, 9190901, 9414129, 9596659]
38. JUN (Transcription factor Jun) induces transcription of [this gene product] [CytReg, DoRothEA-A, ExTRI, GEREDB, KEGG, NTNU.Curated, PAZAR, TFactS, TRRD, TRRUST, DoRothEA confidence A; PMID 10330159, 11509589, 12760745, 15840658, 1900839, 19890352, 7579683, 8135780, 8524292, 9190901, 9862439]
39. FOS (Protein c-Fos) induces transcription of [this gene product] [CytReg, ExTRI, KEGG, PAZAR, DoRothEA confidence A; PMID 11509589, 12432566, 1900839, 7579683, 8135780, 8631792, 9028942, 9190901, 9862439]
40. NFKB1 (Nuclear factor NF-kappa-B p105 subunit) induces transcription of [this gene product] [CytReg, DoRothEA-A, ENCODE-distal, ExTRI, KEGG, PAZAR, TFactS, TRRD, TRRUST, DoRothEA confidence A; PMID 10608823, 11418664, 12760745, 14741709, 18285351, 8135780, 8934574, 9190901]
41. REL (Proto-oncogene c-Rel) induces transcription of [this gene product] [CytReg, ExTRI, RegNetwork, TFactS, TRED, TRRD, DoRothEA confidence A; PMID 11418664, 24899500, 8152309, 8660380, 8662666, 8934574, 9185524, 9414129]
42. ETS1 (Protein C-ets-1) induces transcription of [this gene product] [CytReg, ExTRI, GEREDB, NTNU.Curated, RegNetwork, TFactS, TRED, TRRD, TRRUST, DoRothEA confidence A; PMID 12475968, 15123671, 15907486, 7478534, 8611694, 9190901]
43. RUNX1 (Runt-related transcription factor 1) induces transcription of [this gene product] [CytReg, ExTRI, TRRUST, DoRothEA confidence D; PMID 12475968, 15123671, 20439113, 20506188, 8545124, 8876234]
44. NFATC2 (Nuclear factor of activated T-cells, cytoplasmic 2) induces transcription of [this gene product] [CytReg, ExTRI, GEREDB, KEGG, PAZAR, DoRothEA confidence A; PMID 10330159, 22911897, 8668213]
45. SP1 (Transcription factor Sp1) induces transcription of [this gene product] [CytReg, ENCODE-distal, ExTRI, NTNU.Curated; PMID 11418664, 7811231, 8524292]
46. CEBPB (CCAAT/enhancer-binding protein beta) induces transcription of [this gene product] [ExTRI, KEGG; PMID 21455770, 7513199]
47. CTCF (Transcriptional repressor CTCF) induces transcription of [this gene product] [ExTRI, PAZAR, TRRUST, DoRothEA confidence A; PMID 19158269, 23024272]
48. ELF1 (ETS-related transcription factor Elf-1) induces transcription of [this gene product] [CytReg, ExTRI; PMID 10780882, 8611694]
49. NFATC1 (Nuclear factor of activated T-cells, cytoplasmic 1) induces transcription of [this gene product] [CytReg, KEGG; PMID 11509589, 16498406]
50. NR3C1 (Glucocorticoid receptor) induces transcription of [this gene product] [CytReg, ExTRI, NTNU.Curated; PMID 11509589, 15826950]
51. STAT4 (Signal transducer and activator of transcription 4) induces transcription of [this gene product] [CytReg, GEREDB; PMID 18802110, 26123499]
52. STAT5A (Signal transducer and activator of transcription 5A) induces transcription of [this gene product] [CytReg, ExTRI, NTNU.Curated; PMID 18945591, 24204704]
53. YY1 (Transcriptional repressor protein YY1) induces transcription of [this gene product] [CytReg, ExTRI, NTNU.Curated; PMID 7838721, 8524292]
54. AHR (Aryl hydrocarbon receptor) induces transcription of [this gene product] [CytReg; PMID 26860885]
55. CREBBP (Histone lysine acetyltransferase CREBBP) induces transcription of [this gene product] [TRRUST; PMID 20439113]
56. CREM (cAMP-responsive element modulator) induces transcription of [this gene product] [CytReg, GEREDB; PMID 9545284]
57. ETS2 (Protein C-ets-2) induces transcription of [this gene product] [CytReg, ExTRI, GEREDB, RegNetwork, TRED, TRRUST, DoRothEA confidence A; PMID 12646185]
58. GATA2 (Endothelial transcription factor GATA-2) induces transcription of [this gene product] [CytReg, PAZAR, DoRothEA confidence D; PMID 17283044]
59. HMGA1 (High mobility group protein HMG-I/HMG-Y) induces transcription of [this gene product] [CytReg, ExTRI; PMID 8934574]
60. NFAM1 (NFAT activation molecule 1) regulates transcription of [this gene product] [PAZAR; PMID 12760745]
61. NFKB2 (Nuclear factor NF-kappa-B p100 subunit) induces transcription of [this gene product] [CytReg, ExTRI; PMID 24899500]
62. PRDM1 (PR domain zinc finger protein 1) induces transcription of [this gene product] [CytReg; PMID 26750311]
63. RELB (Transcription factor RelB) induces transcription of [this gene product] [ExTRI, NTNU.Curated; PMID 21071440]
64. RUNX2 (Runt-related transcription factor 2) induces transcription of [this gene product] [ExTRI, NTNU.Curated; PMID 22032690]
65. SPI1 (Transcription factor PU.1) induces transcription of [this gene product] [ENCODE-distal, ExTRI, TFe, DoRothEA confidence A; PMID 7565736]
66. STAT5B (Signal transducer and activator of transcription 5B) induces transcription of [this gene product] [CytReg; PMID 24204704]
67. Transcription factors without a cited paper, each represses transcription of [this gene product]: HDAC1+NCOR1+SIN3A, HDAC2+NCOR1+SIN3A [KEGG-MEDICUS]
68. Small molecules without a cited paper, each acts on [this gene product]: 13342, 2733335, 4033, 42890, 451415, 4915, 5311497, 5394, 6253, 86289437 [CancerDrugsDB]
69. Binding partners, no direction known: [this gene product] [HINT, HPRD; PMID 1569568, 1702217, 18692472, 26406987, 8910448, 8953651, 9211889]; KITLG [Cui2007, HPRD, Wang; PMID 12421569]; MEOX2 [HINT, IntAct; PMID 25910212, 25416956]; PRG2 [HPRD, InnateDB; PMID 7727786]

Intercellular roles and location: extracellular, intracellular, ligand, secreted
SIGNOR pathways: Chemokines PDAC
SignaLink pathways: JAK/STAT

Target: CSF2
Identifier: P04141
Protein name: Granulocyte-macrophage colony-stimulating factor